dimethylacetamide
Mus musculus, Comparative Toxicogenomics Database, MeSH C013959

Interactions in context:
- dimethylacetamide inhibits the reaction [Lipopolysaccharides results in increased secretion of CSF2 protein] (PMID 27782292)
- dimethylacetamide inhibits the reaction [Lipopolysaccharides results in increased secretion of IL10 protein] (PMID 27782292)
- dimethylacetamide inhibits the reaction [Lipopolysaccharides results in increased secretion of IL6 protein] (PMID 27782292)
- dimethylacetamide inhibits the reaction [Lipopolysaccharides results in increased degradation of NFKBIA protein] (PMID 27782292)
- dimethylacetamide inhibits the reaction [Lipopolysaccharides results in increased secretion of TNF protein] (PMID 27782292)

Effects on cell and tissue processes:
- dimethylacetamide inhibits the reaction [Lipopolysaccharides results in increased positive regulation of cytokine production involved in inflammatory response], in RAW 264.7 Cells (PMID 27782292)
- dimethylacetamide inhibits the reaction [Lipopolysaccharides results in increased positive regulation of NF-kappaB transcription factor activity], in RAW 264.7 Cells (PMID 27782292)
